RHEA:71251: L-xylopyranose = L-xylulose

Left side:
- L-xylopyranose: CHEBI:59275; formula C5H10O5, charge 0; SMILES OC1OC[C@H](O)[C@@H](O)[C@@H]1O
Right side:
- L-xylulose: CHEBI:17399; formula C5H10O5, charge 0; SMILES O=C(CO)[C@H](O)[C@@H](O)CO
Reaction SMILES (left to right): OC1OC[C@H](O)[C@@H](O)[C@@H]1O>>O=C(CO)[C@H](O)[C@@H](O)CO
Status: approved, chemically balanced.

Enzymes curated in Swiss-Prot (1 proteins, 1 organisms):
- Escherichia coli (strain K12): fucI, L-fucose isomerase (P69922; experimental; PMID:22133443)

Literature: PMID:22133443
